Source: MetaCyc pathway diagram

Processes:
1. a [DsrC]-trisulfide + 3 H2O + A => A(H2) + sulfite + a [DsrC protein]-dithiol + 2 H+
   catalysed by: dissimilatory sulfite reductase (DsrA, DsrB); dissimilatory sulfite reductase (AsrB, AsrA); dissimilatory sulfite reductase
2. A + 2 H+ + AMP + sulfite <=> APS + A(H2)
   catalysed by: adenylylsulfate reductase (AprB, AprA); adenylylsulfate reductase (adenylylsulfate reductase β subunit, adenylylsulfate reductase α subunit); adenylylsulfate reductase; APS reductase (AprB, AprA); dissimilatory adenylyl-sulfate reductase (AprB, AprM, AprA); adenylylsulfate reductase (adenylylsulfate reductase β subunit, adenylylsulfate reductase α subunit, adenylylsulfate reductase α subunit)
3. diphosphate + APS <=> sulfate + ATP + H+
   catalysed by: APS4; APS3; Sat; sulfate adenylyltransferase (CysN, CysD); ATP sulfurylase [chloroplast]; 3'-phosphoadenosine 5'-phosphosulfate synthase 2; assimilatory sulfate adenylyltransferase (CysD, CysN); sulfate adenylyltransferase; 3'-phosphoadenosine 5'-phosphosulfate synthase 1; Met3 (needs or is activated by Mg2+) (inhibited by AMP, APS, hydrogen sulfide)
4. a [DsrC]-trisulfide + 2 an electron-transfer quinol => a [DsrC protein]-dithiol + hydrogen sulfide + 2 an electron-transfer quinone
   catalysed by: DsrK

Pathway name: dissimilatory sulfate reduction I (to hydrogen sufide))

Identifier: DISSULFRED-PWY
